# tuaA/2 to tuaH operon

Organism: Bacillus subtilis 168
Source: SubtiWiki

Genes in order:
1. tuaA/2 (BSU_35610): lipid carrier sugar transferase
2. tuaA/1 (BSU_35609): lipid carrier sugar transferase
3. tuaB (BSU_35600): unknown
4. tuaC (BSU_35590): sugar transferase
5. tuaD (BSU_35580): UDP glucose 6-dehydrogenase
6. tuaE (BSU_35570): unknown
7. tuaF (BSU_35560): unknown
8. tuaG (BSU_35550): sugar transferase
9. tuaH (BSU_35540): sugar transferase

Activated by: phoP
Sigma factor: sigA, sigF
